Protein: TDP1 (tyrosyl-DNA phosphodiesterase 1)
Species: Homo sapiens
Database: PhosphoSitePlus regulatory sites
Protein type: DNA repair, damage; EC 3.1.4.-; Phosphodiesterase
UniProt: Q9NUW8

Modified sites with a known effect (4):
- S81 phosphorylation: PKRQKSGsQEDLGWC | function: protein stabilization; molecular association, regulation; intracellular localization; protein conformation | protein binding: XRCC1 (induced); LIG3 (induced) | PMID 19851285; 20009512; 34181949
- R361 dimethylation: LIGSTPGrFQGSQKD | function: enzymatic activity, induced | process: DNA repair, induced | PMID 35705029
- S563 phosphorylation: KQKFFAGsQEPMATF | domain Tyr-DNA_phospho | function: molecular association, regulation | protein binding: LIG3 (induced) | PMID 34181949
- R586 dimethylation: ELYGSKDrPWIWNIP | function: protein degradation; ubiquitination | process: DNA repair, induced | protein binding: XRCC1 (induced); UCHL3 (disrupted) | PMID 35705029
